Representative model of leptin-induced EMT signaling
Signaling Pathways Induced by Leptin during Epithelial–Mesenchymal Transition in Breast Cancer. Monserrat Olea-Flores, et al. Int J Mol Sci. 2018 Nov;19(11):3493. PMC6275018, F3

Representative model of leptin-induced EMT signaling. In the absence of leptin, the transcription factors Twist, Snail, Slug, and β-catenin are phosphorylated at specific residues by cytosolic kinases, leading these TFs to their degradation through the proteasomal pathway. When leptin binds to the ObRb receptor, signaling cascades are activated to promote the phosphorylation of EMT-related TFs and induce their translocation from the cytoplasm to the nucleus, where they regulate the expression of EMT-regulators genes.

Possible Homo sapiens genes, matched automatically to the figure's text: JAK2, AKT1, GRB2, STAT3
